EC 1.8.1.19: sulfide dehydrogenase (BRENDA)
Synonyms: PF1328, SuDH, SuDH I

Protein in Pyrococcus furiosus: sudA (Q8U195), sudB (Q8U194) (Q8U195: subunit alpha, and Q8U194: subunit beta) [Ma 1994, Hagen 2000]; sudB (Q8U194) (Q8U194: subunit beta (sudB, SuDH I)) [Bridger 2011]
Natural substrates and products in Pyrococcus furiosus: (sulfide)n+1 + NADPH + H+ -> hydrogen sulfide + (sulfide)n + NADP+ (NADH is not utilized as an electron donor for polysulfide reduction. Polysulfide reduction is catalyzed with reduced ferredoxin as an electron donor. However, the rate of sulfide production, at least in vitro, is much lower than when the enzyme uses NADPH to provide reductant for polysulfide reduction) [Ma 1994]
Substrates and products in Pyrococcus furiosus: colloidal sulfur + NADPH + H+ -> ? (the relative activity is about 40% compared to the activity with polysulfide) [Ma 1994]; the enzyme also catalyzes ferredoxin:NADP+ reductase activity [Ma 1994]
Cofactors in Pyrococcus furiosus: Fe-S center (the enzyme contains approximately four iron-sulfur centers, 11 iron and 6 acid-labile sulfide atoms per mol) [Ma 1994]; flavin (enzyme contains flavin) [Ma 1994]; NADPH (NADH was not utilized as an electron donor for polysulfide reduction) [Ma 1994]; FAD (both the alpha-subunit and the beta-subunit contains one FAD) [Hagen 2000]; Fe-S center (the alpha-subunit carries a [2Fe-2S]2+,+ prosthetic group. It exhibits EPR g-values, 2.035, 1.908, 1.786, and reduction potential, Em,8 = +80 mV, reminiscent of Rieske-type clusters. Comparative sequence analysis indicates that this cluster is coordinated by a novel motif of one Asp and three Cys ligands. The beta-subunit carries a [3Fe-4S]+,0 cluster, and a [4Fe-4S]2+,+ cluster. The 3Fe cluster has an unusually high reduction potential, Em,8 = +230 mV. The reduced 4Fe cluster exhibits a complex EPR signal, presumably resulting from magnetic interaction of its S = 1/2 spin with the S=2 spin of the reduced 3Fe cluster. The 4Fe cluster can be reduced with deazaflavin/EDTA/light but not with sodium dithionite, however, it is readily reduced with NADPH) [Hagen 2000]; NADPH (both the alpha-subunit and the beta-subunit carry one putative nucleotide binding site for NADPH) [Hagen 2000]
Metals and ions in Pyrococcus furiosus: enzyme contains no metal [Ma 1994]
KM in Pyrococcus furiosus: 0.011 mM for NADPH (pH 8.0, 80°C) [Ma 1994]; 1.25 mM for (sulfide)n+1 (pH 8.0, 80°C) [Ma 1994]
Specific activity in Pyrococcus furiosus: 7 µmol/min/mg (pH 8.0, 80°C) [Ma 1994]
Function in Pyrococcus furiosus: physiological function (NADPH-dependent S0 reduction by SuDH I and SuDH II may be a mechanism to compensate for the reduction of S0 in the absence of NADPH:sulfur oxidoreductase (NSR)) [Bridger 2011]
Expression in Pyrococcus furiosus: down-regulated (following sulfur (S0) addition in deletion mutant NSR1 (deletion in NADPH:sulfur oxidoreductase, NSR) the expression of the gene encoding sulfide dehydrogenase SuDH I (sudB) is decreased to a lesser extent (5fold less) compared to the parent strain) [Bridger 2011]; up-regulated (following sulfur (S0) addition in deletion mutant MBX1 (deletion in membrane-bound oxidoreductase complex, MBX) the expression of the gene encoding sulfide dehydrogenase SuDH I (sudB) is increased 2fold, campared to 10fold increase in the parent strain) [Bridger 2011]
Localisation in Pyrococcus furiosus: cytoplasm [Ma 1994]
Subunits in Pyrococcus furiosus: heterodimer (1 * 52000 + 1 * 29000,) [Ma 1994]; heterodimer (1 * 52598 (alpha-subunit, SudA) + 1 * 30686 (beta-subunit, SudB), calculated from sequence) [Hagen 2000]
Molecular weight in Pyrococcus furiosus: 29000 Da (1 * 52000 + 1 * 29000,) [Ma 1994]; 52000 Da (1 * 52000 + 1 * 29000,) [Ma 1994]; 90000 Da (gel filtration) [Ma 1994]; 30686 Da (1 * 52598 (alpha-subunit, SudA) + 1 * 30686 (beta-subunit, SudB), calculated from sequence) [Hagen 2000]; 52598 Da (1 * 52598 (alpha-subunit, SudA) + 1 * 30686 (beta-subunit, SudB), calculated from sequence) [Hagen 2000]
Thermal stability in Pyrococcus furiosus: 82 °C (the enzyme shows a 50% increase in activity after 12 h) [Ma 1994]; 95 °C (half-life: 12 h) [Ma 1994]
Names used in Pyrococcus furiosus: SuDH [Ma 1994]; PF1328 [Bridger 2011]; SuDH I [Bridger 2011]

References:
[Ma 1994] Ma, K.; Adams, M.W. Sulfide dehydrogenase from the hyperthermophilic archaeon Pyrococcus furiosus: a new multifunctional enzyme involved in the reduction of elemental sulfur (1994), J. Bacteriol., 176, 6509-6517.
[Bridger 2011] Bridger, S.L.; Clarkson, S.M.; Stirrett, K.; DeBarry, M.B.; Lipscomb, G.L.; Schut, G.J.; Westpheling, J.; Scott, R.A.; Adams, M.W. Deletion strains reveal metabolic roles for key elemental sulfur-responsive proteins in Pyrococcus furiosus (2011), J. Bacteriol., 193, 6498-6504.
[Hagen 2000] Hagen, W.R.; Silva, P.J.; Amorim, M.A.; Hagedoorn, P.L.; Wassink, H.; Haaker, H.; Robb, F.T. Novel structure and redox chemistry of the prosthetic groups of the iron-sulfur flavoprotein sulfide dehydrogenase from Pyrococcus furiosus; evidence for a [2Fe-2S] cluster with Asp(Cys)3 ligands (2000), J. Biol. Inorg. Chem., 5, 527-534.